3,6,8,9-tetrahydroxy-1-oxo-3-(2-oxopropyl)-1,2,3,4-tetrahydroanthracene-2-carboxyl-[ACP] + NADPH + O2 + H(+) = 2,3,6,8,9-pentahydroxy-1-oxo-3-(2-oxopropyl)-1,2,3,4-tetrahydroanthracene-2-carboxyl-[ACP] + NADP(+) + H2O
Rhea reaction RHEA:64076

Left side:
- 3,6,8,9-tetrahydroxy-1-oxo-3-(2-oxopropyl)-1,2,3,4-tetrahydroanthracene-2-carboxyl-[ACP]: GENERIC:16516; reactive part O-(S-3,6,8,9-tetrahydroxy-1-oxo-3-(2-oxopropyl)-1,2,3,4-tetrahydroanthracene-2-carboxylpantetheine-4'-phosphoryl)-L-serine residue (CHEBI:149685)
- NADPH [NADPH(4−)]: CHEBI:57783; formula C21H26N7O17P3, charge -4; SMILES NC(=O)C1=CN([C@@H]2O[C@H](COP(=O)([O-])OP(=O)([O-])OC[C@H]3O[C@@H](n4cnc5c(N)ncnc54)[C@H](OP(=O)([O-])[O-])[C@@H]3O)[C@@H](O)[C@H]2O)C=CC1
- O2 [dioxygen]: CHEBI:15379; formula O2, charge 0; SMILES O=O
- H(+) [hydron]: CHEBI:15378; formula H, charge 1; SMILES [H+]
Right side:
- 2,3,6,8,9-pentahydroxy-1-oxo-3-(2-oxopropyl)-1,2,3,4-tetrahydroanthracene-2-carboxyl-[ACP]: GENERIC:16517; reactive part O-(S-2,3,6,8,9-pentahydroxy-1-oxo-3-(2-oxopropyl)-1,2,3,4-tetrahydroanthracene-2-carboxylpantetheine-4'-phosphoryl)-L-serine residue (CHEBI:149686)
- NADP(+) [NADP(3−)]: CHEBI:58349; formula C21H25N7O17P3, charge -3; SMILES NC(=O)c1ccc[n+]([C@@H]2O[C@H](COP(=O)([O-])OP(=O)([O-])OC[C@H]3O[C@@H](n4cnc5c(N)ncnc54)[C@H](OP(=O)([O-])[O-])[C@@H]3O)[C@@H](O)[C@H]2O)c1
- H2O [water]: CHEBI:15377; formula H2O, charge 0; SMILES O
Reaction SMILES (left to right): *N[C@@H](COP(=O)([O-])OCC(C)(C)[C@@H](O)C(=O)NCCC(=O)NCCSC(=O)C1C(=O)C2=C(\O)C3=C(O)C=C(O)C=C3/C=C\2CC1(O)CC(C)=O)C(*)=O.NC(=O)C1=CN([C@@H]2O[C@H](COP(=O)([O-])OP(=O)([O-])OC[C@H]3O[C@@H](N4C=NC5=C4N=CN=C5N)[C@H](OP(=O)([O-])[O-])[C@@H]3O)[C@@H](O)[C@H]2O)C=CC1.O=O.[H+]>>*N[C@@H](COP(=O)([O-])OCC(C)(C)[C@@H](O)C(=O)NCCC(=O)NCCSC(=O)C1(O)C(=O)C2=C(\O)C3=C(O)C=C(O)C=C3/C=C\2CC1(O)CC(C)=O)C(*)=O.NC(=O)C1=CC=C[N+]([C@@H]2O[C@H](COP(=O)([O-])OP(=O)([O-])OC[C@H]3O[C@@H](N4C=NC5=C4N=CN=C5N)[C@H](OP(=O)([O-])[O-])[C@@H]3O)[C@@H](O)[C@H]2O)=C1.[H]O[H]
Status: approved, chemically balanced.

Enzymes curated in Swiss-Prot (1 proteins, 1 organisms):
- Aspergillus nidulans (strain FGSC A4 / ATCC 38163 / CBS 112.46 / NRRL 194 / M139) (Emericella nidulans): aptC, FAD-dependent monooxygenase aptC (Q5B0C8; physiological direction left-to-right; experimental; PMID:21866960)

Literature: PMID:18978088, PMID:21866960
